Candidate Homo sapiens genes, from OCR of the figure and alias matching: TP53, ATM, CHEK2

Caption: Functions of p53 in response to DNA damage. Genomic stresses caused by ionizing radiation (IR), chemotherapy, and reactive oxygen species (ROS) activate DNA damage check point pathway, which leads to the activation of ATM and CHK2 and subsequent stabilization of p53. Then, stabilized p53 induces cell cycle arrest and DNA repair when DNA damage is moderate, whereas it activates apoptosis pathway when DNA damage is extensive.
Paper: Roles of p53 in Various Biological Aspects of Hematopoietic Stem Cells. Takenobu Nii, et al. J Biomed Biotechnol. 2012;2012:903435. PMC3388322, Figure 1
Pathway figure: Functions of p53 in response to DNA damage
